Myb-like DNA-binding protein RAP1
KEGG ortholog K09426
Symbol: RAP1

[Genes in model organisms]
  Saccharomyces cerevisiae (budding yeast): RAP1
